xestospongin C
Rattus norvegicus, Comparative Toxicogenomics Database, MeSH C511704

Interactions in context:
- xestospongin C inhibits the reaction [AGT protein affects the localization of Calcium] (PMID 21613610)
- xestospongin C inhibits the reaction [Calcium results in decreased secretion of CYCS protein] (PMID 15345483)
- xestospongin C inhibits the reaction [Phenylephrine results in increased expression of NPPA mRNA] (PMID 16787574)

Effects on cell and tissue processes:
- xestospongin C inhibits the reaction [Calcium results in decreased apoptotic DNA fragmentation], in Myocytes, Cardiac, Cells, Cultured (PMID 15345483)
- xestospongin C inhibits the reaction [Calcium results in decreased apoptotic process], in Myocytes, Cardiac, Cells, Cultured (PMID 15345483)
- xestospongin C inhibits the reaction [Morphine results in decreased apoptotic process], in Myocytes, Cardiac, Cells, Cultured (PMID 15345483)
- xestospongin C affects monoatomic cation channel activity, in Cerebral Arteries, Myocytes, Smooth Muscle (PMID 22153976)
- xestospongin C affects monoatomic cation channel activity, in Cerebral Arteries, Myocytes, Smooth Muscle, Cells, Cultured (PMID 20427713)
